Reaction: NADH + 5-chlorosalicylate + 2 H(+) + O2 = CO2 + 4-chlorocatechol + NAD(+) + H2O
Mass and charge balanced.

The same reaction in each source database:
- MetaCyc: 2 H+ + 5-chlorosalicylate + dioxygen + NADH => 4-chlorocatechol + CO2 + H2O + NAD+
- ModelSEED: NADH + O2 + 2 H+ + 5-chlorosalicylate = H2O + NAD + CO2 + 4-Chlorocatechol

Names: 5-chlorosalicylate 1-monooxygenase; 5-chlorosalicylate hydroxylase; RXN-9914.c; salicylate 1-monooxygenase
EC numbers: 1.14.13.1 (salicylate 1-monooxygenase)
Source identifiers: MetaCyc RXN-9914, ModelSEED rxn25934
MetaNetX MNXR123076
